Pathway figure: Cytokine-induced CITED2/MYC/E2F3/p21CIP1signaling in lung cancer
Paper: CITED2 functions as a molecular switch of cytokine-induced proliferation and quiescence. Y-T Chou, et al. Cell Death Differ. 2012 Dec;19(12):2015-2028. PMC3504715, F8
Text mining of the figure suggests these Homo sapiens genes: TGFA, EGFR, TGFBR1, MYC, CITED2, HDAC1, E2F3, SP1

Caption: Cytokine-induced CITED2/MYC/E2F3/p21CIP1signaling in lung cancer. (a) Model of CITED2/MYC/E2F3/p21CIP1signaling. CITED2 expression is induced by TGF-α/EGFR through MYC. Elevated CITED2 levels further recruit p300 to the E2F3 promoter to enhance MYC-mediated transactivation, leading to increased G1/S cell cycle transition (left). TGF-β downregulates CITED2, and loss of CITED2 prevents MYC from interacting with HDAC1, causing activation of the p21CIP1 promoter and cellular quiescence (right). (b) Model of cytokine-induced homeostasis and neoplastic development of lung epithelial cells. Homeostasis of normal lung epithelial cells is intricately balanced by TGF-α/EGFR proliferation and TGF-β/TGFBR quiescence signaling, both of which are fine-tuned by CITED2 expression. Activation of MYC/CITED2/E2F3/p21CIP1pathway by abnormal cytokine signaling such as EGFR mutation/amplification-activation and TGFBRII silencing contributes to neoplastic development of lung epithelial cells
